Ligand: Guca2b
Organism: Mus musculus
Protein name: Guanylate cyclase activator 2B

Receptors in cell-cell communication lists:
1. Gucy2c (Guanylyl cyclase C): listed by Baccin 2020, Cain 2020, CellChatDB v2, CellTalkDB, LIANA mouse consensus, NicheNet v1, OmniPath ligrecextra, Skelly 2018; GUCA signalling; secreted signaling; stimulation; secreted ligand; curators' verdict: not expressed; PMID 22384056, 27688649, 21555532, 10845107
2. Gucy2e (Retinal guanylyl cyclase 1): listed by Baccin 2020, ConnectomeDB2025, LIANA mouse consensus, OmniPath ligrecextra, Skelly 2018; inferred from the human pair; secreted ligand; curators' verdict: not expressed; PMID 9698373
3. Gucy2d (Guanylate cyclase D): listed by Cain 2020